Regulon: IolR regulon
Organism: Bacillus subtilis 168
Source: DBTBS 4.1
Positions: relative to the transcription start
a negative regulator (presumably a repressor) which exists immediately upstream of the iol operon in the opposite direction
Regulator gene: transcriptional regulator of the iol operon (DeoR family)
Factor type: DeoR
Consensus sequence: WRAYCAADARDWRAYCAADARD

Repressed targets (4):
Operon iolRS
  - iolR, transcriptional regulator of the iol operon (DeoR family): SigA promoter, site AGAAGGCCGTCCAATCTTGCAAAAGATATACACCGATGTTATCATTTTTAAG at -94:-43, Yoshida KI, et al. (1997): DB DP HB; SigA promoter, site ACTATTGATTAACTTTTGGTTT at -40:-19, Yoshida KI, et al. (1999): GS FT
  - iolS, putative aldo-keto reductase
- ydjK: SigA promoter, site TCAGATATAACAAAAATGTCACTATAACATCACTACAATTGAACTATTAAGTGACTAATAAATACCAAATGAACGAGGTTATGCACAAA at -2:+87, Yoshida K, et al. (2002): NB PE FT
Operon mmsA-iolBCDEF-idh-iolHI-fbaB
  - mmsA: SigA promoter, site CCTTCTCTTACTTCTCTTACTTGATTAAAAGATTAATATAATAAAAATAATGAAAAAATGTAG at -107:-45, Yoshida KI, et al. (1997): DB DP HB; SigA promoter, site TAACCAAGAAATGACCAAAAAG at -5:+17, Yoshida KI, et al. (1999): GS FT
